aureobasidin A biosynthesis (MetaCyc pathway; reactions matched in BKMS-react)

-  (EC 6.3.2): (R)-2-hydroxy-3-methylpentanoate + soluble [acyl-carrier protein] + ATP = R-2-hydroxy-3-methylpentanoyl-[acp] + AMP + diphosphate
   note: natural substrates, generic, protein
   ids: MetaCyc RXN-16636
-  (EC 6.3.2): S-adenosyl-L-methionine + R-2-hydroxy-3-methylpentanoyl-[acp] + ATP + L-valine = R-2-hydroxy-3-methylpentanoyl-methylvalyl-[acp] + AMP + diphosphate + H+ + S-adenosyl-L-homocysteine
   note: natural substrates
   ids: MetaCyc RXN-16638
-  (EC 6.3.2): S-adenosyl-L-methionine + R-2-hydroxy-3-methylpentanoate-methylvaline-phenylalanyl-[acp] + ATP + L-phenylalanine = R-2-hydroxy-3-methylpentanoate-methylvaline-phenylalanine-methylphenylalanyl-[acp] + AMP + diphosphate + H+ + S-adenosyl-L-homocysteine
   note: natural substrates
   ids: MetaCyc RXN-16640
-  (EC 6.3.2): S-adenosyl-L-methionine + R-2-hydroxy-3-methylpentanoate-methylvaline-phenylalanine-methylphenylalanine-proline-allo-isoleucyl-[acp] + ATP + L-valine = R-Hmp-MeVal-Phe-MePhe-Pro-alle-MeVal-[acp] + AMP + diphosphate + H+ + S-adenosyl-L-homocysteine
   note: natural substrates
   ids: MetaCyc RXN-16643
-  (EC 6.3.2): S-adenosyl-L-methionine + R-Hmp-MeVal-Phe-MePhe-Pro-alle-MeVal-Leu-[acp] + ATP + L-valine + NADPH + dioxygen = R-Hmp-MeVal-Phe-MePhe-Pro-alle-MeVal-Leu-MeVal-[acp] + AMP + diphosphate + S-adenosyl-L-homocysteine + NADP+ + H2O + H+
   note: natural substrates
   ids: MetaCyc RXN-16645
-  (EC 6.3.2): R-2-hydroxy-3-methylpentanoyl-methylvalyl-[acp] + ATP + L-phenylalanine = R-2-hydroxy-3-methylpentanoate-methylvaline-phenylalanyl-[acp] + AMP + diphosphate + H+
   note: natural substrates
   ids: MetaCyc RXN-16639
-  (EC 6.3.2): R-2-hydroxy-3-methylpentanoate-methylvaline-phenylalanine-methylphenylalanyl-[acp] + ATP + L-proline = R-2-hydroxy-3-methylpentanoate-methylvaline-phenylalanine-methylphenylalanine-prolyl-[acp] + AMP + diphosphate + H+
   note: natural substrates
   ids: MetaCyc RXN-16641
-  (EC 6.3.2): R-2-hydroxy-3-methylpentanoate-methylvaline-phenylalanine-methylphenylalanine-prolyl-[acp] + ATP + L-allo-isoleucine = R-2-hydroxy-3-methylpentanoate-methylvaline-phenylalanine-methylphenylalanine-proline-allo-isoleucyl-[acp] + AMP + diphosphate + H+
   note: natural substrates
   ids: MetaCyc RXN-16642
-  (EC 6.3.2): R-Hmp-MeVal-Phe-MePhe-Pro-alle-MeVal-[acp] + ATP + L-leucine = R-Hmp-MeVal-Phe-MePhe-Pro-alle-MeVal-Leu-[acp] + AMP + diphosphate + H+
   note: natural substrates
   ids: MetaCyc RXN-16644
-  (EC 6.3.2): R-Hmp-MeVal-Phe-MePhe-Pro-alle-MeVal-Leu-MeVal-[acp] = aureobasidin A + soluble [acyl-carrier protein]
   note: natural substrates, generic, protein
   ids: MetaCyc RXN-16646
Gene names in square brackets are Swiss-Prot proteins with that EC number.